Organism: Homo sapiens
EC: 7.2.2.-

Associated metabolites:
Adenosine triphosphate; Water; ADP; Phosphate

Gene Ontology:
Biological process: ATP catabolic process; cation transport; ATP biosynthetic process
Cellular component: integral to membrane
Molecular function: ATPase activity, coupled to transmembrane movement of ions, phosphorylative mechanism; ATP binding; metal ion binding

Protein: Probable cation-transporting ATPase 13A4 (gene ATP13A4, UniProt Q4VNC1, HMDBP11623, locus 3q29); also called P5-ATPase isoform 4